MNXR120316: reaction in the MetaNetX namespace

Reaction: diphosphate + 3O,4-dimethyl,5-hydroxy L-tyrosyl-[SfmC L-tyrosyl-carrier-protein] + AMP = 5-hydroxy-3-methyl-O-methyl-L-tyrosine + a holo-[SfmC tyrosyl-carrier-protein] + ATP
Mass and charge balanced.
Compounds:
- diphosphate (MNXM11; chebi:33019), HO7P2, charge -3, SMILES [H]OP(=O)([O-])OP(=O)([O-])[O-]
- 3O,4-dimethyl,5-hydroxy L-tyrosyl-[SfmC L-tyrosyl-carrier-protein] (MNXM147803; metacycM:3O-4-dimethyl-5-OH-L-tyr-SfmC), C25H39N4O11PS*2, charge 0, SMILES [*]N[C@@H](COP(=O)([O-])OCC(C)(C)[C@@H](O)C(=O)NCCC(=O)NCCSC(=O)[C@@H]([NH3+])CC1=CC(O)=C(OC)C(C)=C1)C([*])=O
- AMP (MNXM728294; chebi:456215), C10H12N5O7P, charge -2, SMILES NC1=NC=NC2=C1N=CN2[C@@H]1O[C@H](COP(=O)([O-])[O-])[C@@H](O)[C@H]1O
- 5-hydroxy-3-methyl-O-methyl-L-tyrosine (MNXM147841; chebi:87846), C11H15NO4, charge 0, SMILES COC1=C(O)C=C(C[C@H]([NH3+])C(=O)[O-])C=C1C
- a holo-[SfmC tyrosyl-carrier-protein] (MNXM147985; metacycM:Holo-SfmC-peptidyl-carrier-protein), C14H25N3O8PS*2, charge -1, SMILES [*]N[C@@H](COP(=O)([O-])OCC(C)(C)[C@@H](O)C(=O)NCCC(=O)NCCS)C([*])=O
- ATP (MNXM3; chebi:30616), C10H12N5O13P3, charge -4, SMILES NC1=NC=NC2=C1N=CN2[C@@H]1O[C@H](COP(=O)([O-])OP(=O)([O-])OP(=O)([O-])[O-])[C@@H](O)[C@H]1O
EC numbers: 6.2.1

The same reaction in each source database:
- MetaCyc RXN-16714: a holo-[SfmC tyrosyl-carrier-protein] + 4O,5-dimethyl,3-hydroxy L-tyrosine + ATP => 3O,4-dimethyl,5-hydroxy L-tyrosyl-[SfmC L-tyrosyl-carrier-protein] + AMP + diphosphate
